Organisms with evidence: not recorded in this copy
Source: MetaCyc

Reactions in order:
1. protoheme + an apo-[c-type cytochrome] => a c-type cytochrome (EC 4.4.1.17)
   enzyme: holocytochrome-c synthase, gene not recorded

This is the pathway cytochrome c biogenesis (system III type)

Identifier: PWY-8145
Synonyms: cytochrome c biogenesis
Pathway class: Cytochrome c Biogenesis; Protein Modification
Linked pathways: protoheme -> heme b biosynthesis I (aerobic)
Expected taxonomic range: Fungi; Metazoa; Chlorophyta; Amoebozoa; Alveolata
